A KEGG ortholog group

Pathways:
* ABC transporters (map02010)

Functional classification:
* KEGG Orthology (KO) > Brite Hierarchies > Protein families: signaling and cellular processes > Transporters
* Transporters > ABC transporters, prokaryotic type > Peptide and nickel transporters > Glutathione transporter

This ortholog is glutathione transport system ATP-binding protein.
KEGG ortholog K13892
Symbol: gsiA

Genes in model organisms:
* Escherichia coli K-12 MG1655: gsiA
* Mycobacterium tuberculosis H37Rv: oppD

Cross-references:
* COG: COG1123
* TC: 3.A.1.5.11 3.A.1.5.26

References:
* Suzuki H et al. The yliA, -B, -C, and -D genes of Escherichia coli K-12 encode a novel glutathione importer with an ATP-binding cassette. J Bacteriol 187:5861-7 (2005) doi:10.1128/JB.187.17.5861-5867.2005
* Dasgupta A et al. An oligopeptide transporter of Mycobacterium tuberculosis regulates cytokine release and apoptosis of infected macrophages. PLoS One 5:e12225 (2010) doi:10.1371/journal.pone.0012225
